Curated chemical-gene interactions, Comparative Toxicogenomics Database
Organism: organism not stated

The compound results in decreased activity of protein:
- OXTR (PMID 18092152)

Interactions in context:
- [the compound results in decreased activity of OXTR protein] inhibits the reaction [OXT protein results in decreased susceptibility to Methamphetamine] (PMID 18092152)
- the compound binds to and results in decreased activity of OXTR protein (PMID 10440088, 19371575, 7478248)

Effects on cell and tissue processes:
- the compound inhibits the reaction [OXT protein results in increased cell population proliferation], in Cell Line, Tumor (PMID 12126740)

Compound: atosiban (MeSH C047046)
